Pkhd1l1 mouse PMID:39482437
Organism: Mus musculus
Type: Gene Ontology causal activity model
Gene products: Pkhd1l1

Activities:
1. activity of Pkhd1l1 [mutant phenotype: PMID 39482437]
   is causally upstream of or within stereocilium maintenance [mutant phenotype: PMID 39482437]
2. activity of Pkhd1l1 [mutant phenotype: PMID 39482437]
   is causally upstream of or within sensory perception of sound [mutant phenotype: PMID 39482437]
3. activity of Pkhd1l1 [mutant phenotype: PMID 39482437]
   is causally upstream of or within response to auditory stimulus [mutant phenotype: PMID 39482437]